Regulon: MelR regulon
Organism: Escherichia coli K-12 MG1655
Source: RegulonDB 14.5
Regulator type: transcription factor
Targets: 3 genes (0 activated, 0 repressed, 3 both)
Site symmetry: asymmetric
Sequences: binding site in capitals, flanks in lower case
MelR, "melibiose regulator," is a transcription factor involved in disaccharide melibiose degradation. It coregulates with CRP, a global transcriptional regulator. These regulators bind cooperatively to activate transcription of the operon involved in transport and catabolism of melibiose. Synthesis of this operon is induced when Escherichia coli is grown on melibiose in the absence of glucose. Gene induction occurs when the physiological inducer, melibiose, binds to the MelR regulator and when cellular cyclic AMP levels are high. In the presence of melibiose, MelR binds in tandem to repeat sequences in the melR/melAB intergenic region to activate transcription by overlapping the -35 box of the promoter melAp. The binding targets for MelR consist of 18-nucleotide-long repeat sequences that possess conserved motifs; each monomer binds to one of these conserved sequences MelR binds to five target sites in the melAp region. MelR binds to the less-conserved site (-42.5) with less strength; this binding occurs only in the presence of melibiose, and it is absolutely required for expression of melAp MelR binding to the distal site (-237.5) has been shown to down-regulate the expression of melRp and melAp. In the absence of melibiose, MelR is unable to activate melAp, but it regulates its own expression by repressing melRp and melAp simultaneously. Melibiose triggers MelR-dependent activation of melAp and relieves MelR-dependent repression of melRp. The melAB operon is located upstream of melR and in the opposite direction. This regulator belongs to the AraC/XylS family of activators and occurs as both a monomer and a homodimer.
Encoded by: melR
Also called: MelR
Active forms: MelR, DNA-binding transcriptional activator MelR-melibiose
Effectors that activate it: melibiose

Regulated transcription units and genes:
- melR (promoter melRp, sigma70): melR, DNA-binding transcriptional dual regulator MelR
    activator when bound to melibiose, site tgcagaaaacCTCCGGCTTCCAGGTTGAgcattcccat at -194.5 from the transcription start; confirmed evidence (site mutation; binding of purified proteins; gene expression analysis). PMID 10760179, 10747919, 10760178, 11742992, 12675795, 16621812, 8010957
    repressor when bound to melibiose, site gcagcagtaaATCTGAGTTTATGGGAATaaattacctg at -136.5 from the transcription start; strong evidence (binding of purified proteins; a person inferred or reviewed a computer inference of sequence function based on similarity to a consensus sequence.; gene expression analysis; high-throughput dna affinity purification (dap) sequencing). PMID 10760178, 10760179, 12060687, 18346968, 34824476, 11742992, 16621812
    repressor when bound to melibiose, site atgggaataaATTACCTGAAAAGCAGAGttttcggcct at -116.5 from the transcription start; strong evidence (a person inferred or reviewed a computer inference of sequence function based on similarity to a consensus sequence.; binding of purified proteins; gene expression analysis; high-throughput dna affinity purification (dap) sequencing). PMID 10760178, 10760179, 12060687, 18346968, 34824476, 11742992, 16621812, 8010957
    repressor, site caggttgagcATTCCCATAAACTCAGATcctgcgtgaa at -174.5 from the transcription start; strong evidence (binding of purified proteins; gene expression analysis). PMID 10760178, 10760179, 16621812, 18346968, 10747919, 11742992, 12675795, 8010957
    repressor, site cctgccataaTTCTGATATTCCAGGAAAgagagccatc at 2.5 from the transcription start; confirmed evidence (a person inferred or reviewed a computer inference of sequence function based on similarity to a consensus sequence.; binding of purified proteins; site mutation; gene expression analysis). PMID 10760178, 16621812, 18346968, 10760179
- melAB (promoter melAp, sigma70): melA, α-galactosidase; melB, melibiose:H+/Na+/Li+ symporter
    activator when bound to melibiose, site aggccgaaaaCTCTGCTTTTCAGGTAATttattcccat at -120.5 from the transcription start; strong evidence (a person inferred or reviewed a computer inference of sequence function based on similarity to a consensus sequence.; binding of purified proteins; gene expression analysis; high-throughput dna affinity purification (dap) sequencing). PMID 10760178, 10760179, 11742992, 34824476, 12060687, 16621812, 18346968, 8010957
    activator when bound to melibiose, site caggtaatttATTCCCATAAACTCAGATttactgctgc at -100.5 from the transcription start; strong evidence (binding of purified proteins; a person inferred or reviewed a computer inference of sequence function based on similarity to a consensus sequence.; gene expression analysis; high-throughput dna affinity purification (dap) sequencing). PMID 10760178, 10760179, 11742992, 34824476, 12060687, 16621812, 18346968
    activator when bound to melibiose, site ttcacgcaggATCTGAGTTTATGGGAATgctcaacctg at -62.5 from the transcription start; strong evidence (binding of purified proteins; gene expression analysis). PMID 10747919, 10760178, 10760179, 12675795, 16621812, 11742992, 18346968, 8010957
    activator when bound to melibiose, site atgggaatgcTCAACCTGGAAGCCGGAGgttttctgca at -42.5 from the transcription start; confirmed evidence (site mutation; binding of purified proteins; gene expression analysis). PMID 10747919, 10760178, 10760179, 12675795, 16621812, 11742992, 8010957
    repressor, site gatggctctcTTTCCTGGAATATCAGAAttatggcagg at -238.5 from the transcription start; confirmed evidence (a person inferred or reviewed a computer inference of sequence function based on similarity to a consensus sequence.; binding of purified proteins; site mutation; gene expression analysis). PMID 10760178, 16621812, 10760179, 18346968
    repressor, site ttcacgcaggATCTGAGTTTATGGGAATgctcaacctg at -62.5 from the transcription start; strong evidence (binding of purified proteins; gene expression analysis). PMID 10747919, 10760178, 10760179, 12675795, 16621812, 11742992, 18346968, 8010957
